12-methyltridecanoyl-CoA (cpd41269) in ModelSEED biochemistry

formula C35H58N7O17P3S, charge -4; SMILES CC(C)CCCCCCCCCCC(=O)SCCNC(=O)CCNC(=O)[C@H](O)C(C)(C)COP(=O)([O-])OP(=O)([O-])OC[C@H]1O[C@@H](n2cnc3c(N)ncnc32)[C@H](O)[C@@H]1OP(=O)([O-])[O-]; InChIKey AIBXWGHBFFDDCX-QSGBVPJFSA-J

Synonyms: 12-methyltridecanoyl-CoA(4-); 12-methyltridecanoyl-coenzyme A(4-); isomyristoyl-coenzyme A(4-); isotetradecanoyl-CoA(4-); isotetradecanoyl-coenzyme A(4-)

ChEBI 84195

Formed in:
- ATP + CoA + 12-methyltridecanoate <=> PPi + AMP + 12-methyltridecanoyl-CoA (rxn51871)
Consumed in:
- 2 H+ + 2 Malonyl-CoA + 12-methyltridecanoyl-CoA <=> 3 CoA + 2 CO2 + 4-hydroxy-6-(11-methyldodecyl)-pyran-2-one (rxn52175)
- 3 H+ + 3 Malonyl-CoA + 12-methyltridecanoyl-CoA <=> 4 CoA + 3 CO2 + 4-hydroxy-6-(13-methyl-2-oxotetradecyl)pyran-2-one (rxn52189)